alpha-Linolenic Acid
Mus musculus, Comparative Toxicogenomics Database, MeSH D017962

Alpha-Linolenic Acid results in increased expression of mRNA:
- Ppara, Pparg (PMID 18154422)
- Plin2 (PMID 16489205)

Interactions in context:
- alpha-Linolenic Acid binds to and results in increased activity of NR1H2 protein (PMID 16731579)
- [Glucose deficiency co-treated with alpha-Linolenic Acid] results in increased expression of PCK1 mRNA (PMID 8536680)
- alpha-Linolenic Acid binds to and results in increased activity of PPARA protein (PMID 16731579)
- Diethylhexyl Phthalate inhibits the reaction [PPARA protein affects the abundance of alpha-Linolenic Acid] (PMID 23619606)
- PPARA protein affects the abundance of alpha-Linolenic Acid (PMID 23619606)
- alpha-Linolenic Acid binds to and results in increased activity of PPARB protein (PMID 16731579)
- alpha-Linolenic Acid binds to and results in increased activity of PPARG protein (PMID 16731579)
- alpha-Linolenic Acid binds to and results in increased activity of RXRA protein (PMID 16731579)

Effects on cell and tissue processes:
- alpha-Linolenic Acid inhibits the reaction [Palmitates promotes the reaction [bisphenol A results in decreased cellular metabolic process]], in Embryo, Mammalian, Fibroblasts, Cells, Cultured (PMID 32976987)
- alpha-Linolenic Acid inhibits the reaction [Palmitates results in decreased cellular metabolic process], in Embryo, Mammalian, Fibroblasts, Cells, Cultured (PMID 32976987)
- [Particulate Matter results in increased fatty acid biosynthetic process] which results in increased abundance of alpha-Linolenic Acid, in Hippocampus, Neurons, Cell Line (PMID 30055298)
- [Vehicle Emissions results in increased fatty acid biosynthetic process] which results in increased abundance of alpha-Linolenic Acid, in Hippocampus, Neurons, Cell Line (PMID 30055298)
- [Diquat affects fatty acid metabolic process] which results in increased abundance of alpha-Linolenic Acid, in Kidney (PMID 36851058)
- [Podophyllotoxin affects lipid metabolic process] which results in decreased abundance of alpha-Linolenic Acid, in Heart (PMID 39706312)
- [[Benzo(a)pyrene co-treated with 4-(N-methyl-N-nitrosamino)-1-(3-pyridyl)-1-butanone] affects metabolic process] which affects the abundance of alpha-Linolenic Acid, in Feces (PMID 33939976)
